# DUSP10
Type: protein
Organism: Homo sapiens
Identifier: Q9Y6W6
Protein name: Dual specificity protein phosphatase 10

Targets:
DUSP10 down-regulates the activity of IRF3 by dephosphorylation. PMID 26305722
DUSP10 down-regulates MAPK14 by dephosphorylation. PMID 10391943
DUSP10 down-regulates MAPK8 by dephosphorylation. PMID 10391943